KT 5823
Homo sapiens, Comparative Toxicogenomics Database, MeSH C073601

KT 5823 results in decreased activity of protein:
- GSK3B, MAPKAPK5 (PMID 12534346)

Interactions in context:
- KT 5823 inhibits the reaction [Ginkgo biloba extract inhibits the reaction [APP protein results in decreased phosphorylation of CREB1 protein]] (PMID 18001288)
- KT 5823 inhibits the reaction [ginkgolide C inhibits the reaction [APP protein results in decreased phosphorylation of CREB1 protein]] (PMID 18001288)
- KT 5823 inhibits the reaction [Quercetin inhibits the reaction [APP protein results in decreased phosphorylation of CREB1 protein]] (PMID 18001288)
- KT 5823 inhibits the reaction [8-((4-chlorophenyl)thio)cyclic-3',5'-GMP promotes the reaction [PRKG1 protein binds to and results in increased phosphorylation of ARHGEF17 protein]] (PMID 23195829)
- KT 5823 promotes the reaction [N-Methylscopolamine binds to CHRM1 protein] (PMID 10860942)
- KT 5823 promotes the reaction [N-Methylscopolamine binds to CHRM2 protein] (PMID 10860942)
- KT 5823 inhibits the reaction [Dipyridamole promotes the reaction [IL1B protein results in increased abundance of Cyclic AMP]] (PMID 8904084)
- KT 5823 inhibits the reaction [Cadmium Chloride results in increased expression of and results in increased secretion of IL6 protein] (PMID 35122928)
- KT 5823 affects the reaction [heat stable toxin (E coli) results in decreased phosphorylation of MAPK1 protein] (PMID 17828804)
- KT 5823 inhibits the reaction [Cadmium Chloride results in increased phosphorylation of MAPK1 protein] (PMID 35122928)
- KT 5823 affects the reaction [heat stable toxin (E coli) results in decreased phosphorylation of MAPK3 protein] (PMID 17828804)
- KT 5823 inhibits the reaction [Cadmium Chloride results in increased phosphorylation of MAPK3 protein] (PMID 35122928)
- KT 5823 inhibits the reaction [Cadmium Chloride results in increased phosphorylation of MAPK8 protein] (PMID 35122928)
- KT 5823 inhibits the reaction [Cadmium Chloride results in increased phosphorylation of MAPK9 protein] (PMID 35122928)
- KT 5823 affects the reaction [heat stable toxin (E coli) results in decreased phosphorylation of MYC protein] (PMID 17828804)
- KT 5823 inhibits the reaction [sodium arsenite results in increased expression of NFE2L2 mRNA] (PMID 27774770)
- KT 5823 inhibits the reaction [sodium arsenite results in increased expression of NFE2L2 protein] (PMID 27774770)
- KT 5823 inhibits the reaction [Cadmium Chloride results in increased phosphorylation of NFKBIA protein] (PMID 35122928)
- KT 5823 inhibits the reaction [Dipyridamole results in increased secretion of PLAT protein] (PMID 15733978)
- KT 5823 inhibits the reaction [[8-((4-chlorophenyl)thio)cyclic-3',5'-GMP co-treated with PRKG1 protein] results in increased activity of RHOA protein] (PMID 23195829)
- KT 5823 inhibits the reaction [Cadmium Chloride results in increased phosphorylation of RELA protein] (PMID 35122928)
- KT 5823 inhibits the reaction [4-((3,4-(methylenedioxy)benzyl)amino)-6-methoxyquinazoline analog results in increased phosphorylation of TRPC6 protein] (PMID 20177073)
- KT 5823 inhibits the reaction [8-bromocyclic GMP results in increased phosphorylation of TRPC6 protein] (PMID 20177073)

Effects on cell and tissue processes:
- KT 5823 inhibits the reaction [bisphenol A results in increased cell population proliferation], in Testis, Cell Line, Tumor (PMID 19654912)
- KT 5823 inhibits the reaction [heat stable toxin (E coli) results in decreased cell population proliferation], in Colon, Cell Line, Tumor (PMID 17828804)
- KT 5823 inhibits the reaction [Estradiol inhibits the reaction [APP protein modified form results in decreased chloride transmembrane transporter activity]], in Hippocampus, Neurons, Cells, Cultured (PMID 12527479)
- KT 5823 inhibits the reaction [NPPA protein modified form inhibits the reaction [KNG1 protein modified form results in increased positive regulation of membrane depolarization]], in HEK293 Cells (PMID 23054060)
- KT 5823 inhibits the reaction [Cadmium Chloride results in increased positive regulation of NF-kappaB transcription factor activity], in Kidney Tubules, Proximal, Epithelial Cells, Cell Line, Transformed (PMID 35122928)
- KT 5823 inhibits the reaction [Cadmium Chloride results in increased positive regulation of p38MAPK cascade], in Kidney Tubules, Proximal, Epithelial Cells, Cell Line, Transformed (PMID 35122928)
- KT 5823 affects the reaction [bisphenol A results in increased wound healing, spreading of cells], in Mammary Glands, Human, Cell Line, Tumor (PMID 30611077)
